MNXR174614: Mg2+-ATPase

Reaction: H(+) (MNXM1) [side 1] + ADP (MNXM40333) [side 1] + PE(16:1(9Z)/0:0) (MNXM60809) [side 2] + phosphate (MNXM9) [side 1] = ATP (MNXM3) [side 1] + PE(16:1(9Z)/0:0) (MNXM60809) [side 1] + H2O (WATER) [side 1]
Mass and charge balanced. Transport between compartments.
Compounds:
- H(+) (MNXM1; mnx:PROTON), H, charge 1, SMILES [H+]
- ADP (MNXM40333; chebi:456216), C10H12N5O10P2, charge -3, SMILES NC1=NC=NC2=C1N=CN2[C@@H]1O[C@H](COP(=O)([O-])OP(=O)([O-])[O-])[C@@H](O)[C@H]1O
- PE(16:1(9Z)/0:0) (MNXM60809; chebi:145277), C21H42NO7P, charge 0, SMILES CCCCCC/C=C\CCCCCCCC(=O)OC[C@@H](O)COP(=O)(O)OCCN
- phosphate (MNXM9; chebi:43474), HO4P, charge -2, SMILES [H]OP(=O)([O-])[O-]
- ATP (MNXM3; chebi:30616), C10H12N5O13P3, charge -4, SMILES NC1=NC=NC2=C1N=CN2[C@@H]1O[C@H](COP(=O)([O-])OP(=O)([O-])OP(=O)([O-])[O-])[C@@H](O)[C@H]1O
- H2O (WATER; mnx:WATER), H2O, charge 0, SMILES [H]O[H]
EC numbers: 3.6.3.1 (Transferred entry: 7.6.2.1)

The same reaction in each source database:
- ModelSEED rxn18287 (Mg2+-ATPase; 3.6.3.1-RXN.ce.metaexp.CPD-8354_CPD-8354; ATP phosphohydrolase (phospholipid-flipping); aminophospholipid-transporting ATPase; flippase; phospholipid-translocating ATPase): H2O [inside] + ATP [inside] + 1-(9Z-hexadecenoyl)-sn-glycero-3-phosphoethanolamine [inside] = ADP [inside] + Phosphate [inside] + H+ [inside] + 1-(9Z-hexadecenoyl)-sn-glycero-3-phosphoethanolamine [outside]
